# TC 1.B: β-Barrel Porins

β-Barrel porins. These proteins form transmembrane pores that usually allow the energy independent passage of solutes across a membrane. The transmembrane portions of these proteins consist exclusively of β-strands which form a β-barrel. These porin-type proteins are found in the outer membranes of Gram-negative bacteria, mitochondria, plastids and possibly acid-fast Gram-positive bacteria. The outer membrane in one gram negative bacterium, Roseobacter denitrificans, is a molecular sieve rather than a membrane. Porins cover approximately 70% of the membrane surface and form locally regular lattices (Jarosławski et al., 2009). Artificial channels have been generated by multimerization of beta-strands from natural porin, OmpF of E. coli (Lolicato et al., 2011).

1.B.1  The General Bacterial Porin (GBP) Family
1.B.2  The Chlamydial Porin (CP) Family
1.B.3  The Sugar Porin (SP) Family
1.B.4  The Brucella-Rhizobium Porin (BRP) Family
1.B.5  The Pseudomonas OprP Porin (POP) Family
1.B.6  The OmpA-OmpF Porin (OOP) Family
1.B.7  The Rhodobacter PorCa Porin (RPP) Family
1.B.8  The Mitochondrial and Plastid Porin (MPP) Family
1.B.9  The FadL Outer Membrane Protein (FadL) Family
1.B.10  The Nucleoside-specific Channel-forming Outer Membrane Porin (Tsx) Family
1.B.11  The Outer Membrane Fimbrial Usher Porin (FUP) Family
1.B.12  The Autotransporter-1 (AT-1) Family
1.B.13  The Alginate Export Porin (AEP) Family
1.B.14  The Outer Membrane Receptor (OMR) Family
1.B.15  The Raffinose Porin (RafY) Family
1.B.16  The Short Chain Amide and Urea Porin (SAP) Family
1.B.17  The Outer Membrane Factor (OMF) Family
1.B.18  The Outer Membrane Auxiliary (OMA) Protein Family
1.B.19  The Glucose-selective OprB Porin (OprB) Family
1.B.20  The Two-Partner Secretion (TPS) Family
1.B.21  The OmpG Porin (OmpG) Family
1.B.22  The Outer Bacterial Membrane Secretin (Secretin) Family
1.B.23  The Cyanobacterial Porin (CBP) Family
1.B.24  The Mycobacterial Porin (MBP) Family
1.B.25  The Outer Membrane Porin (Opr) Family
1.B.26  The Cyclodextrin Porin (CDP) Family
1.B.27  The Helicobacter Outer Membrane Porin (HOP) Family
1.B.28  The Plastid Outer Envelope Porin of 24 kDa (OEP24) Family
1.B.29  The Plastid Outer Envelope Porin of 21 kDa (OEP21) Family
1.B.30  The Plastid Outer Envelope Porin of 16 kDa (OEP16) Family
1.B.31  The Campylobacter jejuni Major Outer Membrane Porin (MomP) Family
1.B.32  The Fusobacterial Outer Membrane Porin (FomP) Family
1.B.33  The Outer Membrane Protein Insertion Porin (Bam Complex) (OmpIP) Family
1.B.34  The Corynebacterial Porin A (PorA) Family
1.B.35  The Oligogalacturonate-specific Porin (KdgM) Family
1.B.36  The Borrelia Porin p13 (BP-p13) Family
1.B.37  The Leptospira Porin OmpL1 (LP-OmpL1) Family
1.B.38  The Treponema Porin Major Surface Protein (TP-MSP) Family
1.B.39  The Bacterial Porin, OmpW (OmpW) Family
1.B.40  The Autotransporter-2 (AT-2) Family
1.B.41  The Corynebacterial Porin B (PorB) Family
1.B.42  The Outer Membrane Lipopolysaccharide Export Porin (LPS-EP) Family
1.B.43  The Coxiella Porin P1 (CPP1) Family
1.B.44  The Probable Protein Translocating Porphyromonas gingivalis Porin (PorT) Family
1.B.45  The Treponema Porin (T-Por) Family
1.B.46  The Outer Membrane LolAB Lipoprotein Insertion Apparatus (LolAB) Family
1.B.47  The Plastid Outer Envelope Porin of 37 kDa (OEP37) Family
1.B.48  The Curli Fiber Subunit Porin, CgsA, CsgG (CsgG) Family
1.B.49  The Anaplasma P44 (A-P44) Porin Family
1.B.50  The Acid-fast Bacterial, Outer Membrane Porin (AFB-OMP) Family
1.B.51  The Oms66 Porin (Oms66P) Family
1.B.52  The Oms28 Porin (Oms28P) Family
1.B.53  The Filamentous Phage g3p Channel-Forming Protein (FP-g3p) Family
1.B.54  The Intimin/Invasin (Int/Inv) or Autotransporter-3 (AT-3) Family
1.B.55  The Poly Acetyl Glucosamine Porin (PgaA) Family
1.B.56  The Spirochaete Outer Membrane Porin (S-OMP) Family
1.B.57  The Legionella Major-Outer Membrane Protein (LM-OMP) Family
1.B.58  The Nocardial Hetero-oligomeric Cell Wall Channel (NfpA/B) Family
1.B.59  The Outer Membrane Porin, PorH (PorH) Family
1.B.60  The Omp50 Porin (Omp50 Porin) Family
1.B.61  The Delta-Proteobacterial Porin (Delta-Porin) Family
1.B.62  The Putative Bacterial Porin (PBP) Family
1.B.63  The Imipenum resistance-associated porin, CarO (CarO) Family
1.B.64  The Brucella Omp2 Porin (B-Omp2) Family
1.B.65  The Outer Membrane Porin OpcA (OpcA) Family
1.B.66  The Putative Beta-Barrel Porin-2 (BBP2) Family
1.B.67  The Putative Beta Barrel Porin-4 (BBP4) Family
1.B.68  The Putative Beta Barrel Porin-5 (BBP5) Superfamily
1.B.69  The Peroxysomal Membrane Porin 4 (PxMP4) Family
1.B.70  The Outer Membrane Channel (OMC) Family
1.B.71  The Proteobacterial/Verrucomicrobial Porin (PVP) Family
1.B.72  The Protochlamydial Outer Membrane Porin (PomS/T) Family
1.B.73  The Capsule Biogenesis/Assembly (CBA) Family
1.B.74  The Outer Membrane Beta Barrel L32 Protein (OmpL32) Family
1.B.75  The DUF481 Putative Beta Barrel Porin (DUF481) Family
1.B.76  The Copper Resistance Putative Porin (CopB) Family
1.B.77  The Chloroplast Outer Membrane Porin (Oep23) Family
1.B.78  The DUF3374 Electron Transport-associated Porin (ETPorin) Family
1.B.79  The Porin-Sphingomyelinase Fusion Protein, SpmT (SpmT) Family
1.B.80  The Putative Trans-Outer Membrane Electron Flow Porin (TOM-EF) Family
1.B.81  The DUF2490 Putative Beta Barrel Porin (DUF2490) Family
1.B.82  The Chloroplast Trigalactosyldiacylglycerol-4 Porin (TGD4) Family.
1.B.83  The Ig-like Domain-containing Protein (Ig-Domain Protein (IgDP) Family
1.B.84  The Outer Membrane Porin/Phospholipase A (OMPLA) Family
1.B.85  The Pellicle Polysaccharide Export Porin (PelB) Family
1.B.86  The OmpO Outer Membrane Porin (OmpO) Family
1.B.87  The Outer Membrane beta-Barrel Porin (OMPP) Family
1.B.89  The Gordonia Outer Membrane Porin (GjpA) Family
1.B.90  The Putative Trichomonas Porin-1 (T-Porin-1) Family
1.B.91  The Putative Trichomonas Porin-2 (T-Porin-2) Family
1.B.92  The Proteobacterial Outer Membrane Porin, NilB (NilB) Family
1.B.93  The MipA-interacting Protein (MipA) Family
1.B.94  The Pro-Pro-Glu Outer Membrane Porin (PPE) Family
1.B.95  The Outer Membrane Protein YaiO (YaiO) Family
1.B.96  The Chloroplast Outer Envelope Porin 40 (OEP40) Family
1.B.97  The Cyclic oligonucleotide-based Antiphage Signaling System (CBASS) Family
1.B.98  The Cell Wall (Outer Membrane) Porin-2 (PorA2) Family
1.B.99  The Mycobacterial Outer Membrane Calcium Channel (CpnT) Family
1.B.100  The AvrE/DspE Porin (A/D-P) Family
1.B.101  The LbfU Siderophore Porin (LSP) Family
1.B.102  The Tube-forming Protein in the Mycobacterial Envelop (TiME) Family
1.B.162  The Cyclic oligonucleotide-based Antiphage Signaling System (CBASS) Family
1.B.163  The Cell Wall (Outer Membrane) Porin-2 (PorA2) Family
1.B.164  The Mycobacterial Outer Membrane Calcium Channel (CpnT) Family
1.B.165  The AvrE/DspE Porin (A/D-P) Family
1.B.166  The LbfU Siderophore Porin (LSP) Family
1.B.167  The Tube-forming Protein in the Mycobacterial Envelop (TiME) Family